# Ret (ret proto-oncogene)

Organism: Mus musculus
Source: PhosphoSitePlus regulatory sites

Modified sites with a known effect (2):
- S697 phosphorylation: SSGTRRPsLDSTENQ | function: activity, induced; phosphorylation | process: cell motility, altered; cytoskeletal reorganization | note: S697A mice show aganglionosis in the distal colon due to an impaired migration of ENCCs.  ENCCs lack chemoattraction to GDNF in culture, fewer GDNF-induced lamellipodia, and JNK activation. | PMID 17050626
- Y1063 phosphorylation: TWIENKLyGMSDPNW | function: molecular association, regulation; enzymatic activity, induced | process: cell growth, induced; transcription, induced; cytoskeletal reorganization | protein binding: DOK4 (induced); DOK2 (induced); DOK1 (induced); DOK5 (induced) | PMID 11470823; 12087092; 25970250; 33561442

Protein type: EC 2.7.10.1; KINASE; Kinase, protein; Membrane protein, integral; Oncoprotein; Protein kinase, TK; Protein kinase, tyrosine (receptor)
UniProt: P35546
